Schematic mechanisms of Ginkgo extract synthesized silver nanoparticle (GB-AgNP)-induced apoptosis by caspase-dependent mitochondrial signalling pathways in cervical cancer cells
Green Biosynthesized Silver Nanoparticles With Aqueous Extracts of Ginkgo Biloba Induce Apoptosis via Mitochondrial Pathway in Cervical Cancer Cells. Zhen Xu, et al. Front Oncol. 2020;10:575415. PMC7606942, F7

Possible Homo sapiens genes, matched automatically to the figure's text: NLRP1, BCL2, BAX, CASP1, CASP2, CASP8, CASP9, CASP14, CASP12, CASP3, CASP4, CASP5, CASP6, CASP7, CASP10
